Reprograming of Gene Expression of Key Inflammatory Signaling Pathways in Human Peripheral Blood Mononuclear Cells by Soybean Lectin and Resveratrol
PMC9659230

Automatic matches of the figure's words to Homo sapiens gene names (unchecked): BAX, IFNG, SOCS1, IRF1, IFIT3, IRF9
